Relations of Homo sapiens GATA2-AS1 in Comparative Toxicogenomics Database, through Pathway Commons

GATA2-AS1 is affected by sodium arsenite [PMID 34032870]; triclosan [PMID 30510588]; valproic acid [PMID 26272509].